Non‐steroidal anti‐inflammatory drugs and other eicosanoid pathway modifiers on antiviral and allergic responses: EAACI task force on eicosanoids consensus report in times of COVID‐19
Effects of non‐steroidal anti‐inflammatory drugs and other eicosanoid pathway modifiers on antiviral and allergic responses: EAACI task force on eicosanoids consensus report in times of COVID‐19. Milena Sokolowska, et al. Allergy. 2022 Feb 25 :10.1111/all.15258. PMC9111413, F1

Eicosanoid biosynthesis and signaling pathways are therapeutic targets of medications used in the treatment of infections, acute and chronic inflammatory diseases (including asthma and allergy) and pain. Glucocorticosteroids (GCs), non‐steroidal anti‐inflammatory drugs (NSAIDs), leukotriene receptor antagonists (LTRAs, e.g., montelukast, zafirlukast, pranlukast), 5‐lipoxygenase (5‐LOX) inhibitor, zileuton, as well as still clinically tested, timapiprant and setitpiprant act directly on the synthesis of eicosanoid mediators or their signaling molecules and receptors. Biosynthesis of endocannabinoids (2‐AG, AEA) interfere with eicosanoids metabolic pathways. 2‐AG—2‐Arachidonoyl‐glycerol (endocannabinoid); AEA—arachidonyl‐ethanolamide (endocannabinoid); COX—cyclooxygenase; Cyt—cytochrome; EET—epoxyeicosatrienoic acid; GC—glucocorticoids; HETE—hydroxyeicosatetraenoic acid; HPETE—hydroperoxyeicosatetraenoic acid; LOX—lipoxygenase; LTE4—leukotriene; LTRA—leukotriene receptor antagonists; LX—lipoxin; PLA—phospholipase; PG—prostaglandin; and TX—thromboxane

Text mining of the figure suggests these Homo sapiens genes: ALOX5, ALOX15, CYSLTR1, PTGS1, PLA2G1B, PLA2G2A, PLA2G6, PLA2G3, PLA2G5, PLA2G7, PLA2G10, PLA2G12A, PLA2G12B, PLA2G2C, PLA2G2D, PLA2G2E, PLA2G2F, PLA2G4A, PLA2G4C, PLA2G4D, APC, TFDP2, PTGDR2, PTGS2, MTCO2P12, GCLC, UGCG, CYP2B6
